PDE1B
Organism: Homo sapiens
Identifier: Q01064
Protein name: Dual specificity calcium/calmodulin-dependent 3',5'-cyclic nucleotide phosphodiesterase 1B

Regulation collected from pathway and interaction resources:
1. CALM1 (Calmodulin-1) activates PDE1B [CA1, CellTalkDB, Cui2007, Fantom5, Guide2Pharma, Wang, iTALK; PMID 3021730, 32196115]
2. CALM2 (Calmodulin-2) activates PDE1B [CA1, CellTalkDB, Cui2007, Fantom5, Guide2Pharma, Wang, iTALK, scConnect; PMID 3021730, 32196115]
3. CALM3 (Calmodulin-3) activates PDE1B [CA1, CellTalkDB, Cui2007, Fantom5, Guide2Pharma, Wang, iTALK; PMID 3021730, 32196115]
4. Signalling regulators without a cited paper, each activates PDE1B: CALML3, CALML5, CALML6 [Wang]

Intercellular roles and location: intracellular